# DCAF4
Type: protein
Organism: Homo sapiens
Identifier: Q8WV16
Protein name: DDB1- and CUL4-associated factor 4

Targets:
- DCAF4 up-regulates the activity of Cullin4-RBX1-DDB1 (complex) by binding. PMID 32014991, PMID 30945288
- DCAF4 up-regulates the activity of OPTN by binding. PMID 32014991
- DCAF4 destabilizes ST7 by binding. PMID 30945288